Possible Homo sapiens genes, matched automatically to the figure's text: GSK3B, APC, TRPV1

Caption: Molecular targets for cannabidiol (CBD) in Alzheimer's disease (AD). Cannabinoid receptors (CB1/CB2), transient receptor potential cation channel subfamily V member 1 (TRPV1), Wnt/GSK-3β (Wnt/glycogen synthase kinase 3 beta pathway), amyloid precursor protein (APP), beta-amyloid (Aβ) peptide, peroxisome proliferator-activated receptors (PPARγ), beta-catenin (β-catenin), neurofibrillary tangles (NFTs), nuclear factor kappa-light-chain-enhancer of activated B cells (NF-κB), tau protein (TAU), reactive oxygen species (ROS).
Paper: Cannabis sativa and Cannabidiol: A Therapeutic Strategy for the Treatment of Neurodegenerative Diseases?. Milena de Barros Viana, et al. Med Cannabis Cannabinoids. 2022 Jan-Dec;5(1):207-219. PMC9710321, F2
Pathway figure: Cannabis sativa and Cannabidiol: A Therapeutic Strategy for the Treatment of Neurodegenerative Diseases?
